Proenkephalin-B (gene PDYN, UniProt P01213, HMDBP13363); also called Beta-neoendorphin-dynorphin, Preprodynorphin

Organism: Homo sapiens
Specific function: Leu-enkephalins compete with and mimic the effects of opiate drugs. They play a role in a number of physiologic functions, including pain perception and responses to stress (By similarity).Dynorphin peptides differentially regulate the kappa opioid receptor. Dynorphin A(1-13) has a typical opiod activity, it is 700 times more potent than Leu-enkephalin (By similarity).Leumorphin has a typical opiod activity and may have anti-apoptotic effect.
Domains: Opiods_neuropep (PF01160)

Associated metabolites
Dynorphin; Leumorphin

Pathways
Alcoholism (map05034); Amphetamine addiction (map05031); Cocaine addiction (map05030); Neuroactive ligand-receptor interaction (map04080); Pathways of neurodegeneration - multiple diseases (map05022); Spinocerebellar ataxia (map05017)

Gene Ontology
Biological process: synaptic transmission; G-protein coupled receptor signaling pathway; neuropeptide signaling pathway; sensory perception
Cellular component: plasma membrane; axon terminus; neuronal cell body; extracellular region; dendrite
Molecular function: opioid receptor binding; opioid peptide activity

References
PMID 14702039, PMID 15489334, PMID 11780052, PMID 6316163, PMID 9047294, PMID 17316701, PMID 16515546, PMID 21035104, PMID 21712028, PMID 23108490